Regulatory network of saponin in P
RNA sequencing analysis reveals PgbHLH28 as the key regulator in response to methyl jasmonate-induced saponin accumulation in Platycodon grandiflorus. Wuhua Zhang, et al. Hortic Res. 2024 May;11(5). PMC11070725, F4

The regulatory network of saponin in P. grandiflorus. (A) Metabolic pathway for MeJA. (B) Metabolic pathway for saponin. (C) Green circles denote metabolites (including soluble sugar, starch, total saponin, β-amyrin, platycodin D, platycodin D3, platycoside E, and oleanolic acid). Yellow circles denote structure genes. Diamonds, each with a distinct color, represent various families of TFs identified in Cluster 2. (D) The regulatory network between structural genes and TFs of saponin biosynthesis under MeJA. (E) Heatmap of TF and structural gene expression involved in saponin biosynthesis in Cluster 2

Candidate Homo sapiens genes, from OCR of the figure and alias matching: CTSL, NLN, MGA, MGAM, KATNB1, F11R, TSTD1, FGFR3
